nmt1b, N-myristoyltransferase 1b (Danio rerio)

Lipid-related gene in the LIPID MAPS Proteome Database (LMP012096). Gene ID 562651. UniProt B8JIQ9.

Synonyms: si:dkeyp-94b4.2
Catalytic Activity: Tetradecanoyl-CoA + glycylpeptide = CoA + N- tetradecanoylglycylpeptide.
Function: Adds a myristoyl group to the N-terminal glycine residue of certain cellular proteins.
Similarity: Belongs to the NMT family.
GO function: glycylpeptide N-tetradecanoyltransferase activity (IEA)
GO process: N-terminal protein myristoylation (IEA)
Domains: Acyl-CoA N-acyltransferase; Myristoyl-CoA:protein N-myristoyltransferase; Myristoyl-CoA:protein N-myristoyltransferase, C-terminal; Myristoyl-CoA:protein N-myristoyltransferase, N-terminal